MNXR174305: Taka-amylase A

Reaction: D-maltose (MNXM1106000) + glucose (MNXM7381) = Starch (MNXM725912) + H2O (WATER)
Not balanced or not checked.
Compounds:
- D-maltose (MNXM1106000; chebi:17306), C12H22O11, charge 0, SMILES OC[C@H]1O[C@H](O[C@H]2[C@H](O)[C@@H](O)C(O)O[C@@H]2CO)[C@H](O)[C@@H](O)[C@@H]1O
- glucose (MNXM7381; metacycM:Glucose), C6H12O6, charge 0, SMILES OCC1OC(O)[C@H](O)[C@@H](O)[C@@H]1O
- Starch (MNXM725912; seedM:cpd28193)
- H2O (WATER; mnx:WATER), H2O, charge 0, SMILES [H]O[H]
EC numbers: 3.2.1.1 (alpha-amylase)

The same reaction in each source database:
- ModelSEED rxn17890 (Taka-amylase A; 1,4-alpha-D-glucan glucanohydrolase; 3.2.1.1-RXN.c; 4-alpha-D-glucan glucanohydrolase; alpha; alpha-amylase; amylase, alpha-amylase; endoamylase; glycogenase): H2O + Starch = Maltose + Glucose
